Stub1-Chic2-Csf2rb complex
Organism: Mus musculus
Source: CORUM 5.0

Subunits:
Chic2
Csf2rb
Stub1